Organism: Dictyostelium discoideum (Social amoeba)

Member: Probable ribonucleoside hydrolase, gene iunH, UniProt Q7KWM9, EC 3.2.2.1, 3.2.2.8
  a purine D-ribonucleoside + H2O = a purine nucleobase + D-ribose [RHEA:23344]
  a pyrimidine ribonucleoside + H2O = a pyrimidine nucleobase + D-ribose [RHEA:56816]
  Cofactors: Ca(2+)
  Function: Catalyzes the hydrolysis of the N-glycosidic bond of purine and/or pyrimidine nucleosides into ribose and the base.

Pathway: purine nucleoside salvage (purine metabolism) in Dictyostelium discoideum (Social amoeba).
